Reversine, a selective MPS1 inhibitor, induced autophagic cell death via diminished glucose uptake and ATP production in cholangiocarcinoma cells
Reversine, a selective MPS1 inhibitor, induced autophagic cell death via diminished glucose uptake and ATP production in cholangiocarcinoma cells. Piya Prajumwongs, et al. PeerJ. 2021;9:e10637. PMC7797171, F5

Reversine, an MPS1 inhibitor, inhibited cell proliferation of CCA cells by multiple mechanisms including G2/M arrest with changes of cyclin B1 and p21. This inhibitor caused autophagy activation and autophagic flux via alterations of autophagy related proteins. Additionally, reversine-mediated autophagy partially inactivated the AKT signalling pathway. Reversine also reduced the glucose uptake and ATP production via suppression of HIF-1α and GLUT1 expression. It consequently triggered apoptosis by decreasing of Bcl-XL and Mcl-1 expressions which subsequently inhibited Bax and activated the cleavage of caspase 3.

Candidate Homo sapiens genes, from OCR of the figure and alias matching: JAK2, SRC, CCNB1, SP1
